FMN regulon
Geobacillus kaustophilus HTA426, RegPrecise 3

Biological process: Riboflavin biosynthesis
Effector: Flavin mononucleotide
Regulator family: RF00050
Regulog: FMN - Bacillales
Regulator type: RNA regulatory element
Size: 5 genes in 2 operons
Method: comparative genomics reconstruction; positions are relative to the first gene's start codon

Regulated operons:
- ribD-ribE-ribBA-ribH. Element: CCAATATGCGCACGG... at -208 (score 113.3). Genes: ribD (GK2297): Diaminohydroxyphosphoribosylaminopyrimidine deaminase (EC 3.5.4.26) / 5-amino-6-(5-phosphoribosylamino)uracil reductase (EC 1.1.1.193); ribE (GK2296): Riboflavin synthase alpha chain (EC 2.5.1.9); ribBA (GK2295): 3,4-dihydroxy-2-butanone 4-phosphate synthase / GTP cyclohydrolase II (EC 3.5.4.25); ribH (GK2294): 6,7-dimethyl-8-ribityllumazine synthase (EC 2.5.1.9).
- ribU. Element: AGGTTTGCCGGCGTT... at -158 (score 118.1). Genes: ribU (GK1760): Substrate-specific component RibU of riboflavin ECF transporter.
